Calcium overload is the important target of treating myocardial ischemia/reperfusion (MI/R) injury
Targeting Calcium Homeostasis in Myocardial Ischemia/Reperfusion Injury: An Overview of Regulatory Mechanisms and Therapeutic Reagents. Ruiying Wang, et al. Front Pharmacol. 2020;11:872. PMC7296066, F2

Calcium overload is the important target of treating myocardial ischemia/reperfusion (MI/R) injury. The maintenance of calcium homeostasis requires the participation of multiple regulatory proteins including LTCC, RyR2, SERCA, NCX, PLB, FKBP12.6, and CaMK II. When MI/R occurs, calcium homeostasis will be broken and further developed into calcium overload. Calcium overload further exacerbates MI/R injury. Therefore, inhibiting calcium overload is an effective way to reduce MI/R injury. These drugs currently on the market or under investigation including adenosine, ridogrel, vorapaxar, metoprolol, flunarizine, and zoniporide hydrochloride, are for the treatment of MI/R injury or have the potential to treat MI/R injury. These drugs can play a cardioprotective role by regulating the calcium signaling pathway.
